RAD30 (SGD:S000002827)
GO-CAM causal activity model. Organism: Saccharomyces cerevisiae S288C.

Annotated activities:
- RAD30 has DNA-directed DNA polymerase activity [PMID 9974380]
- RAD30 acts in chromosome segregation [PMID 23326240]
- RAD30 acts in error-free translesion synthesis [PMID 10932195]
- RAD30 acts in mitotic sister chromatid cohesion [PMID 23326240]
- RAD30 acts in error-prone translesion synthesis [PMID 16387871]
- RAD30 has zinc ion binding [PMID 30358795]
Other statements:
- RAD30 (located in mitochondrion) [PMID 23313845]
- RAD30 (located in nucleus) [PMID 23313845]
- RAD30 (located in replication fork) [PMID 11545742]